1-16:0-2-18:2-phosphatidylethanolamine (cpd25136) in ModelSEED biochemistry

formula C39H74NO8P, charge 0, mass 715.0; SMILES CCCCC/C=C\C/C=C\CCCCCCCC(=O)O[C@H](COC(=O)CCCCCCCCCCCCCCC)COP(=O)([O-])OCC[NH3+]; InChIKey HBZNVZIRJWODIB-NHCUFCNUSA-N

Synonyms: 1-C16:0-2-C18:2(omega-6)-phosphatidylethanolamine zwitterion; 1-hexadecanoyl-2-(9Z,12Z)-octadecadienoyl-sn-glycero-3-phosphoethanolamine zwitterion; 1-hexadecanoyl-2-(9Z,12Z-octadecadienoyl)-sn-glycero-3-phosphoethanolamine; 1-hexadecanoyl-2-linoleoyl-sn-glycero-3-phosphoethanolamine zwitterion; 1-palmitoyl-2-linoleoyl-GPE; 1-palmitoyl-2-linoleoyl-GPE (16:0/18:2); 1-palmitoyl-2-linoleoyl-sn-glycero-3-phosphoethanolamine zwitterion; 16:0-18:2-PE

MetaCyc CPD-8284; ChEBI 73008

Formed in:
- H2O [inside] + ATP [inside] + 1-16:0-2-18:2-phosphatidylethanolamine [inside] => ADP [inside] + Phosphate [inside] + H+ [inside] + 1-16:0-2-18:2-phosphatidylethanolamine [outside] (rxn18244, EC 3.6.3.1)
- H+ + 1-16:0-2-18:2-phosphatidylserine => CO2 + 1-16:0-2-18:2-phosphatidylethanolamine (rxn36961, EC 4.1.1.65)
- Linoleoyl-CoA + 1-16:0-lysoPE <=> CoA + 1-16:0-2-18:2-phosphatidylethanolamine (rxn50458)
Consumed in:
- L-Serine + 1-16:0-2-18:2-phosphatidylethanolamine <=> Aminoethanol + 1-16:0-2-18:2-phosphatidylserine (rxn23678, EC 2.7.8.29)
- 1-16:0-2-18:2-phosphatidylethanolamine + N-(acetyl)-sphing-4-enine <=> 1-hexadecanoyl-N-(acetyl)-sphing-4-enine + 2-(9Z,12Z)-octadecadienoyl-sn-glycero-3-phosphoethanolamine (rxn50888)
- 1-16:0-2-18:2-phosphatidylethanolamine + N-(acetyl)-sphing-4-enine <=> 1-16:0-lysoPE + 1-(9Z,12Z-octadecadienoyl)-N-acetylsphing-4-enine (rxn50889)
- H2O + 1-16:0-2-18:2-phosphatidylethanolamine => H+ + Linoleate + 1-16:0-lysoPE (rxn51254)
- 1-Palmitoylglycerophosphocholine + 1-16:0-2-18:2-phosphatidylethanolamine <=> 1-16:0-2-18:2-phosphatidylcholine + 1-16:0-lysoPE (rxn51802)
- H2O + 1-16:0-2-18:2-phosphatidylethanolamine => H+ + Palmitate + 2-(9Z,12Z)-octadecadienoyl-sn-glycero-3-phosphoethanolamine (rxn52032)
- 1-16:0-2-18:2-phosphatidylethanolamine + a tri-(9Z,12Z-octadecadienoyl)-monolysocardiolipin <=> 1-16:0-lysoPE + 1',3'-bis-[1,2-di-(9Z,12Z-octadecadienoyl)-sn-glycero-3-phospho]-glycerol (rxn55774)